Type: phenotype
Organism: Homo sapiens

Curated causal relations that act on it:
1. KIF2A (Kinesin-like protein KIF2A) up-regulates [this phenotype] (indirect).
  Evidence (PMID 19773780; Homo sapiens): In general, N-kinesins and C-kinesins drive microtubule plus end- and minus end-directed motilities, respectively, and M-kinesins depolymerize microtubules1,9 (Box 1). Forty-five genes that encode kinesin superfamily proteins (also known as KIFs) have been discovered in the mouse and human genomes. KIFs are molecular motors that directionally transport various cargos, including membranous organelles, protein complexes and mRNAs, along the microtubule system.
2. KIF2B (Kinesin-like protein KIF2B) up-regulates [this phenotype] (indirect).
  Evidence (PMID 19773780; Homo sapiens): In general, N-kinesins and C-kinesins drive microtubule plus end- and minus end-directed motilities, respectively, and M-kinesins depolymerize microtubules1,9 (Box 1). Forty-five genes that encode kinesin superfamily proteins (also known as KIFs) have been discovered in the mouse and human genomes. KIFs are molecular motors that directionally transport various cargos, including membranous organelles, protein complexes and mRNAs, along the microtubule system.
3. KIF2C (Kinesin-like protein KIF2C) up-regulates [this phenotype] (indirect).
  Evidence (PMID 19773780; Homo sapiens): In general, N-kinesins and C-kinesins drive microtubule plus end- and minus end-directed motilities, respectively, and M-kinesins depolymerize microtubules1,9 (Box 1). Forty-five genes that encode kinesin superfamily proteins (also known as KIFs) have been discovered in the mouse and human genomes. KIFs are molecular motors that directionally transport various cargos, including membranous organelles, protein complexes and mRNAs, along the microtubule system.
4. KIF3A (Kinesin-like protein KIF3A) up-regulates [this phenotype] (indirect).
  Evidence (PMID 19773780; Homo sapiens): In general, N-kinesins and C-kinesins drive microtubule plus end- and minus end-directed motilities, respectively, and M-kinesins depolymerize microtubules1,9 (Box 1). Forty-five genes that encode kinesin superfamily proteins (also known as KIFs) have been discovered in the mouse and human genomes. KIFs are molecular motors that directionally transport various cargos, including membranous organelles, protein complexes and mRNAs, along the microtubule system.
5. KIF3B (Kinesin-like protein KIF3B) up-regulates [this phenotype] (indirect).
  Evidence (PMID 19773780; Homo sapiens): In general, N-kinesins and C-kinesins drive microtubule plus end- and minus end-directed motilities, respectively, and M-kinesins depolymerize microtubules1,9 (Box 1). Forty-five genes that encode kinesin superfamily proteins (also known as KIFs) have been discovered in the mouse and human genomes. KIFs are molecular motors that directionally transport various cargos, including membranous organelles, protein complexes and mRNAs, along the microtubule system.
6. KIF3C (Kinesin-like protein KIF3C) up-regulates [this phenotype] (indirect).
  Evidence (PMID 19773780; Homo sapiens): In general, N-kinesins and C-kinesins drive microtubule plus end- and minus end-directed motilities, respectively, and M-kinesins depolymerize microtubules1,9 (Box 1). Forty-five genes that encode kinesin superfamily proteins (also known as KIFs) have been discovered in the mouse and human genomes. KIFs are molecular motors that directionally transport various cargos, including membranous organelles, protein complexes and mRNAs, along the microtubule system.

Regulated entity: Minus-end directed microtubule movement
Identifier: SIGNOR-PH217